Curated chemical-gene interactions, Comparative Toxicogenomics Database (part 1 of 2)
Organism: Mus musculus

The compound results in decreased expression of mRNA:
- Pparg, Tfap2a, Ucp1 (PMID 17926646)
- Csf2ra, Il3ra (PMID 12084393)
- Lpl, Me1 (PMID 11741158)
- Adipoq (PMID 15865214)
- Epor (PMID 1417927)
- Fos (PMID 7646543)

The compound results in decreased expression of protein:
- Cebpa, Fasn, Pparg (PMID 15722030)
- Adipoq (PMID 15865214)
- mt-Co1 (PMID 18163507)
- Epor (PMID 1417927)
- Ptgs2 (PMID 18389896)

The compound results in increased expression of protein:
- Casp3, Rela (PMID 18801031)
- Fas, Fasl (PMID 17943461)
- Epo (PMID 1549625)

The compound results in increased expression of mRNA:
- mt-Co1, mt-Cytb (PMID 7528833)
- Cpt1a (PMID 14576092)
- Nppa (PMID 10701688)
- Nrf1 (PMID 17926646)

The compound affects the expression of protein:
- Cdkn1a, Cdkn2a (PMID 18389896)

The compound affects the localization of protein:
- Dmd, Tnni3 (PMID 17943461)

The compound results in increased mutagenesis of gene:
- Kras (PMID 18800350)
- Tk1 (PMID 15013700)

The compound results in increased activity of protein:
- Casp3 (PMID 17943461)

Interactions in context:
- 3-(6-isobutyl-9-methoxy-1,4-dioxo-1,2,3,4,6,7,12,12a-octahydropyrazino(1',2'-1,6)pyrido(3,4-b)indol-3-yl)propionic acid tert-butyl ester inhibits the reaction [ABCG2 protein results in decreased export of the compound] (PMID 17437964)
- 3-(6-isobutyl-9-methoxy-1,4-dioxo-1,2,3,4,6,7,12,12a-octahydropyrazino(1',2'-1,6)pyrido(3,4-b)indol-3-yl)propionic acid tert-butyl ester inhibits the reaction [ABCG2 protein results in increased export of the compound] (PMID 19056916)
- ABCG2 protein results in decreased export of the compound (PMID 17437964)
- ABCG2 protein results in increased export of the compound (PMID 19056916)
- Elacridar inhibits the reaction [ABCG2 protein results in decreased export of the compound] (PMID 17437964)
- Elacridar inhibits the reaction [ABCG2 protein results in increased export of the compound] (PMID 19056916)
- Nelfinavir inhibits the reaction [ABCG2 protein results in increased export of the compound] (PMID 19056916)
- pluronic block copolymer p85 inhibits the reaction [ABCG2 protein results in increased export of the compound] (PMID 19056916)
- [the compound co-treated with Lamivudine] results in increased expression of ACADSB mRNA (PMID 18313992)
- [the compound co-treated with Lamivudine] results in decreased expression of ACSL6 mRNA (PMID 18313992)
- [the compound co-treated with Lamivudine co-treated with Saquinavir] results in decreased expression of ADIPOQ mRNA (PMID 16931933)
- [the compound co-treated with Lamivudine co-treated with Indinavir] results in increased expression of AEBP1 mRNA (PMID 16931933)
- [the compound co-treated with Lamivudine co-treated with Saquinavir] results in increased expression of AEBP1 mRNA (PMID 16931933)
- [the compound co-treated with Lamivudine] results in increased expression of AEBP1 mRNA (PMID 16931933)
- [the compound co-treated with Lamivudine co-treated with Indinavir] results in increased expression of ALOX5AP mRNA (PMID 16931933)
- [the compound co-treated with Lamivudine co-treated with Saquinavir] results in increased expression of ALOX5AP mRNA (PMID 16931933)
- [the compound co-treated with Lamivudine] results in increased expression of ALOX5AP mRNA (PMID 16931933)
- [the compound co-treated with Lamivudine] results in increased expression of AQP9 mRNA (PMID 18313992)
- [the compound co-treated with Lamivudine co-treated with Indinavir] results in increased expression of ARPP21 mRNA (PMID 16931933)
- [the compound co-treated with Lamivudine co-treated with Saquinavir] results in increased expression of ARPP21 mRNA (PMID 16931933)
- [the compound co-treated with Lamivudine] results in increased expression of ARPP21 mRNA (PMID 16931933)
- [the compound co-treated with Lamivudine co-treated with Indinavir] results in increased expression of ASIC2 mRNA (PMID 16931933)
- [the compound co-treated with Lamivudine co-treated with Saquinavir] results in increased expression of ASIC2 mRNA (PMID 16931933)
- [the compound co-treated with Lamivudine co-treated with Indinavir] results in decreased expression of ATP2A2 mRNA (PMID 11706060)
- [the compound co-treated with Lamivudine] results in increased expression of ATP5F1C mRNA (PMID 18313992)
- [the compound co-treated with Lamivudine] results in decreased expression of ATP5MC3 mRNA (PMID 18313992)
- [the compound co-treated with Lamivudine] results in increased expression of ATP5MF mRNA (PMID 18313992)
- [the compound co-treated with Lamivudine] results in increased expression of ATP5PD mRNA (PMID 18313992)
- [the compound co-treated with Lamivudine] results in increased expression of ATP5PF mRNA (PMID 18313992)
- [the compound co-treated with Lamivudine] results in decreased expression of ATP5PO mRNA (PMID 18313992)
- [the compound co-treated with Lamivudine] results in decreased expression of BCL2 mRNA (PMID 18313992)
- [the compound co-treated with Lamivudine co-treated with Indinavir] results in increased expression of C1R mRNA (PMID 16931933)
- [the compound co-treated with Lamivudine co-treated with Saquinavir] results in increased expression of C1R mRNA (PMID 16931933)
- [the compound co-treated with Lamivudine co-treated with Indinavir] results in increased expression of C3AR1 mRNA (PMID 16931933)
- [the compound co-treated with Lamivudine co-treated with Saquinavir] results in increased expression of C3AR1 mRNA (PMID 16931933)
- [the compound co-treated with Lamivudine] results in increased expression of C3AR1 mRNA (PMID 16931933)
- 2,6-dimethyl-3,5-bis(2'-propoxyethoxycarbonyl)-4-(2''-difluoromethoxyphenyl)-1,4-dihydropyridine inhibits the reaction [the compound results in increased expression of CASP3 protein] (PMID 18801031)
- glutapyrone inhibits the reaction [the compound results in increased expression of CASP3 protein] (PMID 18801031)
- tauropyrone inhibits the reaction [the compound results in increased expression of CASP3 protein] (PMID 18801031)
- CAT protein results in decreased susceptibility to the compound (PMID 19398959)
- [the compound co-treated with Lamivudine co-treated with Indinavir] results in decreased expression of CD36 mRNA (PMID 16931933)
- [the compound co-treated with Lamivudine co-treated with Saquinavir] results in decreased expression of CD36 mRNA (PMID 16931933)
- [the compound co-treated with Lamivudine co-treated with Saquinavir] results in decreased expression of CFD mRNA (PMID 16931933)
- [the compound co-treated with Lamivudine co-treated with Indinavir] results in decreased expression of CIDEC mRNA (PMID 16931933)
- [the compound co-treated with Lamivudine co-treated with Saquinavir] results in decreased expression of CIDEC mRNA (PMID 16931933)
- [the compound co-treated with Lamivudine co-treated with Indinavir] results in decreased expression of CLCN3 mRNA (PMID 16931933)
- [the compound co-treated with Lamivudine co-treated with Saquinavir] results in decreased expression of CLCN3 mRNA (PMID 16931933)
- [the compound co-treated with Lamivudine] results in decreased expression of CLCN3 mRNA (PMID 16931933)
- [the compound co-treated with Lamivudine] results in increased expression of CLEC2I mRNA (PMID 16931933)
- Uridine inhibits the reaction [the compound results in decreased expression of COX1 protein] (PMID 18163507, 20032772)
- [the compound co-treated with Lamivudine] results in decreased expression of COX1 mRNA (PMID 17526437, 18313992)
- [the compound co-treated with Lamivudine] results in decreased expression of COX2 mRNA (PMID 18313992)
- [the compound co-treated with Lamivudine] results in increased expression of COX3 mRNA (PMID 17526437, 18313992)
- [the compound co-treated with Lamivudine] results in decreased expression of COX5A mRNA (PMID 18313992)
- [the compound co-treated with Lamivudine] results in increased expression of COX5B mRNA (PMID 18313992)
- [the compound co-treated with Lamivudine] results in increased expression of COX6A1 mRNA (PMID 18313992)
- [the compound co-treated with Lamivudine] results in increased expression of COX6C mRNA (PMID 18313992)
- [the compound co-treated with Lamivudine] results in increased expression of COX7C mRNA (PMID 18313992)
- [the compound co-treated with Lamivudine] results in increased expression of CPT1A mRNA (PMID 18313992)
- [the compound co-treated with Lamivudine] results in increased expression of CRAT mRNA (PMID 18313992)
- [IL3 protein co-treated with CSF2 protein] inhibits the reaction [the compound results in decreased expression of CSF2RA mRNA] (PMID 12084393)
- [IL3 protein co-treated with CSF2 protein] inhibits the reaction [the compound results in decreased expression of IL3RA mRNA] (PMID 12084393)
- [the compound co-treated with Lamivudine] results in decreased expression of CUL7 mRNA (PMID 18313992)
- [the compound co-treated with Lamivudine] results in increased expression of CYB5A mRNA (PMID 18313992)
- [the compound co-treated with Lamivudine] results in decreased expression of CYP11A1 mRNA (PMID 18313992)
- [the compound co-treated with Lamivudine co-treated with Indinavir] results in increased expression of D0KIST5 mRNA (PMID 16931933)
- [the compound co-treated with Lamivudine co-treated with Saquinavir] results in increased expression of D0KIST5 mRNA (PMID 16931933)
- [the compound co-treated with Lamivudine] results in increased expression of D0KIST5 mRNA (PMID 16931933)
- [the compound co-treated with Lamivudine co-treated with Indinavir] results in increased expression of DCN mRNA (PMID 16931933)
- [the compound co-treated with Lamivudine co-treated with Saquinavir] results in increased expression of DCN mRNA (PMID 16931933)
- [the compound co-treated with Lamivudine] results in increased expression of DIABLO mRNA (PMID 18313992)
- [the compound co-treated with Lamivudine] results in increased expression of DLST mRNA (PMID 18313992)
- [the compound co-treated with Lamivudine] results in decreased expression of DNAJA3 mRNA (PMID 18313992)
- [the compound co-treated with Lamivudine co-treated with Indinavir] results in increased expression of DUSP3 mRNA (PMID 16931933)
- [the compound co-treated with Lamivudine co-treated with Saquinavir] results in increased expression of DUSP3 mRNA (PMID 16931933)
- [the compound co-treated with Lamivudine] results in increased expression of DUSP3 mRNA (PMID 16931933)
- [the compound co-treated with Lamivudine] results in increased expression of ECHS1 mRNA (PMID 18313992)
- [the compound co-treated with Lamivudine] results in decreased expression of ECI1 mRNA (PMID 18313992)
- [the compound co-treated with Lamivudine co-treated with Indinavir] results in decreased expression of ELOVL3 mRNA (PMID 16931933)
- [the compound co-treated with Lamivudine co-treated with Saquinavir] results in decreased expression of ELOVL3 mRNA (PMID 16931933)
- [the compound co-treated with Lamivudine] results in decreased expression of ELOVL3 mRNA (PMID 16931933)
- EPO protein inhibits the reaction [the compound results in decreased expression of EPOR mRNA] (PMID 7646543)
- EPO protein inhibits the reaction [the compound results in decreased expression of FOS mRNA] (PMID 7646543)
- IL3 protein promotes the reaction [EPO protein inhibits the reaction [the compound results in decreased expression of EPOR mRNA]] (PMID 7646543)
- IL3 protein promotes the reaction [EPO protein inhibits the reaction [the compound results in decreased expression of FOS mRNA]] (PMID 7646543)
- the compound inhibits the reaction [EPO protein binds to EPOR protein] (PMID 7646543)
- the compound promotes the reaction [Staphylococcal Protein A results in increased expression of EPO protein] (PMID 9735323)
- [the compound co-treated with Lamivudine co-treated with Indinavir] results in decreased expression of ESR2 mRNA (PMID 16931933)
- [the compound co-treated with Lamivudine co-treated with Saquinavir] results in decreased expression of ESR2 mRNA (PMID 16931933)
- [the compound co-treated with Lamivudine co-treated with Indinavir] results in increased expression of ETV6 mRNA (PMID 16931933)
- [the compound co-treated with Lamivudine co-treated with Saquinavir] results in increased expression of ETV6 mRNA (PMID 16931933)
- [the compound co-treated with Lamivudine] results in increased expression of ETV6 mRNA (PMID 16931933)
- [the compound co-treated with Lamivudine co-treated with Indinavir] results in increased expression of FADS2 mRNA (PMID 16931933)
- [the compound co-treated with Lamivudine co-treated with Saquinavir] results in increased expression of FADS2 mRNA (PMID 16931933)
- [the compound co-treated with Lamivudine co-treated with Indinavir] results in decreased expression of FAIM mRNA (PMID 16931933)
- [the compound co-treated with Lamivudine co-treated with Saquinavir] results in decreased expression of FAIM mRNA (PMID 16931933)
- [the compound co-treated with Lamivudine] results in decreased expression of FAIM mRNA (PMID 16931933)
- [the compound co-treated with Lamivudine co-treated with Indinavir] results in increased expression of FASN mRNA (PMID 11741158)
- [the compound co-treated with Lamivudine] results in increased expression of FASN mRNA (PMID 11741158)
- [the compound co-treated with Lamivudine] results in increased expression of FDXR mRNA (PMID 18313992)
- [the compound co-treated with Lamivudine] results in increased expression of FH1 mRNA (PMID 18313992)
- [the compound co-treated with Lamivudine co-treated with Indinavir] results in decreased expression of G0S2 mRNA (PMID 16931933)
- [the compound co-treated with Lamivudine co-treated with Saquinavir] results in decreased expression of G0S2 mRNA (PMID 16931933)
- [the compound co-treated with Lamivudine] results in increased expression of G6PC1 mRNA (PMID 16931933)
- [the compound co-treated with Lamivudine co-treated with Indinavir] results in decreased expression of GANC mRNA (PMID 16931933)
- [the compound co-treated with Lamivudine co-treated with Saquinavir] results in decreased expression of GANC mRNA (PMID 16931933)
- [the compound co-treated with Lamivudine] results in decreased expression of GANC mRNA (PMID 16931933)
- [the compound co-treated with Lamivudine] results in decreased expression of GRHL2 mRNA (PMID 16931933)
- [the compound co-treated with Lamivudine co-treated with Indinavir] results in increased expression of GUCY1B1 mRNA (PMID 16931933)
- [the compound co-treated with Lamivudine co-treated with Saquinavir] results in increased expression of GUCY1B1 mRNA (PMID 16931933)
- [the compound co-treated with Lamivudine] results in increased expression of GUCY1B1 mRNA (PMID 16931933)
- [the compound co-treated with Lamivudine co-treated with Indinavir] results in decreased expression of H4C9 mRNA (PMID 16931933)
- [the compound co-treated with Lamivudine co-treated with Saquinavir] results in decreased expression of H4C9 mRNA (PMID 16931933)
- [the compound co-treated with Lamivudine co-treated with Indinavir] results in decreased expression of HADH mRNA (PMID 16931933)
- [the compound co-treated with Lamivudine co-treated with Saquinavir] results in decreased expression of HADH mRNA (PMID 16931933)
- [the compound co-treated with Lamivudine] results in decreased expression of HADH mRNA (PMID 16931933)
- [the compound co-treated with Lamivudine] results in increased expression of HADHA mRNA (PMID 18313992)
- [the compound co-treated with Lamivudine co-treated with Indinavir] results in increased expression of HCN1 mRNA (PMID 16931933)
- [the compound co-treated with Lamivudine co-treated with Saquinavir] results in increased expression of HCN1 mRNA (PMID 16931933)
- [the compound co-treated with Lamivudine] results in increased expression of HCN1 mRNA (PMID 16931933)
- [the compound co-treated with Lamivudine] results in decreased expression of HMGCS2 mRNA (PMID 18313992)
- [the compound co-treated with Tetradecanoylphorbol Acetate] results in increased mutagenesis of HRAS gene (PMID 9766437)
- [the compound co-treated with Lamivudine] results in increased expression of HRK mRNA (PMID 16931933)
- [the compound co-treated with Lamivudine] results in decreased expression of HSD3B2 mRNA (PMID 18313992)
- [the compound co-treated with Lamivudine] results in decreased expression of HSD3B3 mRNA (PMID 18313992)
- [the compound co-treated with Lamivudine] results in decreased expression of HSD3B5 mRNA (PMID 18313992)
- [the compound co-treated with Lamivudine] results in increased expression of IDH2 mRNA (PMID 18313992)
- [the compound co-treated with Lamivudine] results in increased expression of IDH3A mRNA (PMID 18313992)
- [the compound co-treated with Lamivudine] results in decreased expression of IDH3G mRNA (PMID 18313992)
- [the compound co-treated with Lamivudine co-treated with Indinavir] results in increased expression of IKZF4 mRNA (PMID 16931933)
- [the compound co-treated with Lamivudine co-treated with Saquinavir] results in increased expression of IKZF4 mRNA (PMID 16931933)
- [the compound co-treated with Lamivudine] results in increased expression of IKZF4 mRNA (PMID 16931933)
- [the compound co-treated with Lamivudine] results in increased expression of INPP5E mRNA (PMID 18313992)
- [the compound co-treated with Lamivudine] results in decreased expression of KIFC2 mRNA (PMID 16931933)
- [the compound co-treated with Lamivudine co-treated with Indinavir] results in increased expression of KLHL28 mRNA (PMID 16931933)
- [the compound co-treated with Lamivudine co-treated with Saquinavir] results in increased expression of KLHL28 mRNA (PMID 16931933)

Compound: Zidovudine (MeSH D015215)
